Reaction: 1,5-Anhydro-4-deoxy-D-glycero-hex-3-en-2-ulose = ascopyrone P
Mass and charge balanced.

The same reaction in each source database:
- ModelSEED: 1,5-Anhydro-4-deoxy-D-glycero-hex-3-en-2-ulose = 1,5-Anhydro-4-deoxy-D-glycero-hex-1-en-3-ulose

Names: 1,5-anhydro-4-deoxy-D-glycero-hex-3-en-2-ulose Delta3-Delta1-isomerase; 1,5-anhydro-4-deoxy-D-glycero-hex-3-en-2-ulose delta3-delta1-isomerase; 1,5-anhydro-D-glycero-hex-3-en-2-ulose tautomerase; APM tautomerase; APTM; R09705; ascopyrone P tautomerase; ascopyrone intramolecular oxidoreductase; ascopyrone isomerase; ascopyrone tautomerase
EC numbers: 5.3.2.7 (ascopyrone tautomerase); 5.3.3.15 (Transferred entry: 5.3.2.7)
Source identifiers: ModelSEED rxn16551
MetaNetX MNXR197263
